IGLC2
Organism: Homo sapiens

Complexes listed under this subunit:
1. IGLC2 x2 [PDB; PDB:1lil]
2. IGLC2, Q6PJG0 [PDB; PDB:1jvk]
3. IGHV4-59, IGLC2 [PDB; PDB:7fab]
4. IGHD x2, IGLC2 x2 [PDB; PDB:1zvo]
5. IGLC2 x2, S6C4R2 x2 [PDB; PDB:4llu]
6. MSTN x2, IGLC2 x2, Q5EFE5 x2 [PDB; PDB:6umx]
7. IGLC2 x2, S6B291 x2 [PDB; PDB:4lly, PDB:4llw]